EC 2.6.1.56: 1D-1-guanidino-3-amino-1,3-dideoxy-scyllo-inositol transaminase (BRENDA)
Reaction: 1D-1-guanidino-3-amino-1,3-dideoxy-scyllo-inositol + pyruvate = 1D-1-guanidino-1-deoxy-3-dehydro-scyllo-inositol + L-alanine
Class: Transferases > Transferring nitrogenous groups > Transaminases
Synonyms: guanidinoaminodideoxy-scyllo-inositol-pyruvate aminotransferase, L-alanine-N-amidino-3-(or 5-)keto-scyllo-inosamine transaminase
KEGG pathways: Biosynthesis of secondary metabolites; Streptomycin biosynthesis
MetaCyc pathways: streptomycin biosynthesis

Protein:
- ATCC 11062; Streptomyces bikiniensis [Walker 1969, Walker 1975]
- ATCC 12475; Streptomyces griseus [Walker 1975]
- ATCC 14607; no activity in Streptomyces hygroscopicus subsp. glebosus [Walker 1975]
- ATCC 23265; Streptomyces ornatus [Walker 1975]

Natural substrates and products:
- L-alanine + 1D-1-guanidino-1-deoxy-3-dehydro-scyllo-inositol -> pyruvate + 1D-1-guanidino-3-amino-1,3-dideoxy-scyllo-inositol; Streptomyces griseus, Streptomyces ornatus [Walker 1975]
- L-alanine + 1D-1-guanidino-1-deoxy-3-dehydro-scyllo-inositol -> pyruvate + 1D-1-guanidino-3-amino-1,3-dideoxy-scyllo-inositol (streptomycin biosynthesis); Streptomyces bikiniensis [Walker 1975]
- L-alanine + 1D-1-guanidino-1-deoxy-3-dehydro-scyllo-inositol <=> pyruvate + 1D-1-guanidino-3-amino-1,3-dideoxy-scyllo-inositol (streptomycin biosynthesis); Streptomyces bikiniensis [Walker 1969]

Substrates and products:
- D-amino acids are no substrates, also catalyzes transamination between 1D-1-guanidino-3-amino-1,3-dideoxy-scyllo-inositol and 1D-1-guanidino-1-deoxy-3-keto-scyllo inositol; Streptomyces bikiniensis [Walker 1975]
- L-alanine + 1D-1-guanidino-1-deoxy-3-dehydro-scyllo-inositol <=> pyruvate + 1D-1-guanidino-3-amino-1,3-dideoxy-scyllo-inositol; Streptomyces bikiniensis, Streptomyces griseus, Streptomyces ornatus [Walker 1969, Walker 1975]
- L-glutamate + 1D-1-guanidino-1-deoxy-3-dehydro-scyllo-inositol <=> 5-amino-2,5-dioxopentanoic acid + 1D-1-guanidino-3-amino-1,3-dideoxy-scyllo-inositol; Streptomyces bikiniensis [Walker 1969, Walker 1975]
- L-glutamine + 1D-1-guanidino-1-deoxy-3-dehydro-scyllo-inositol => alpha-ketoglutaramate + 1D-1-guanidino-3-amino-1,3-dideoxy-scyllo-inositol; Streptomyces bikiniensis [Walker 1969]
- L-glutamine + 1D-1-guanidino-1-deoxy-3-dehydro-scyllo-inositol => alpha-ketoglutaramate + 1D-1-guanidino-3-amino-1,3-dideoxy-scyllo-inositol (reaction should be relatively irreversible because of cyclization or enzymic deamidation of the alpha-ketoglutaramate formed); Streptomyces bikiniensis [Walker 1975]

Cofactors:
- pyridoxal 5'-phosphate; Streptomyces bikiniensis [Walker 1969]

Thermal stability:
- 55 °C (inactivated by heating for 5 min); Streptomyces bikiniensis [Walker 1975]

Stability:
- unstable to dialysis in absence of pyridoxal 5'-phosphate, pyruvate spares the pyridoxal 5'-phosphate requirement during dialysis; Streptomyces bikiniensis [Walker 1975]

References:
[Walker 1969] Walker, J.B.; Walker, M.S. Streptomycin biosynthesis. Transamination reactions involving inosamines and inosadiamines (1969), Biochemistry, 8, 763-770.
[Walker 1975] Walker, J.B. L-Alanine61D-1-guanidino-1-deoxy-3-deto-scyllo-inositol aminotransferase (1975), Methods Enzymol., 43, 462-465.